Curated chemical-gene interactions, Comparative Toxicogenomics Database (part 2 of 2)
Organism: Mus musculus

- the compound inhibits the reaction [Acrylonitrile results in decreased cellular metabolic process], in Neurons, Cell Line, Transformed (PMID 39615733)
- the compound inhibits the reaction [butylbenzyl phthalate results in decreased cellular metabolic process], in Sertoli Cells, Cells, Cultured (PMID 39921026)
- the compound inhibits the reaction [Cisplatin results in decreased cellular metabolic process], in Organ of Corti, Hair Cells, Auditory, Outer, Cell Line (PMID 34302894)
- the compound inhibits the reaction [Formaldehyde results in decreased cellular metabolic process], in Hippocampus, Cell Line (PMID 33259821)
- the compound inhibits the reaction [Glutamic Acid results in decreased cellular metabolic process], in Hippocampus, Neurons, Cell Line (PMID 31698019)
- the compound inhibits the reaction [Matrines results in decreased cellular metabolic process], in Fetus, Hepatocytes, Cell Line (PMID 37716422)
- the compound results in decreased cellular metabolic process, in Microglia, Cell Line, Transformed (PMID 39643152)
- the compound affects chaperone-mediated autophagy, in Dentate Gyrus, Neurons (PMID 39643152)
- [the compound affects chaperone-mediated autophagy] which results in increased abundance of Lipofuscin, in Dentate Gyrus, Neurons (PMID 39643152)
- [the compound results in increased abundance of Lipofuscin] which affects chaperone-mediated autophagy, in Dentate Gyrus, Neurons (PMID 39643152)
- the compound inhibits the reaction [[Valproic Acid affects cholesterol metabolic process] which results in increased abundance of Cholesterol], in Liver (PMID 39147356)
- the compound inhibits the reaction [Diquat results in decreased creatinine catabolic process], in Blood, Serum (PMID 38128689)
- the compound results in decreased cytochrome-c oxidase activity, in Bone Marrow, Macrophages, Cells, Cultured, Mitochondria (PMID 31238089)
- the compound results in increased cytolysis, in CA1 Region, Hippocampal (PMID 39643152)
- [the compound results in increased neuron death] which results in increased cytolysis, in CA1 Region, Hippocampal (PMID 39643152)
- the compound inhibits the reaction [[Iron-Dextran Complex results in increased abundance of Iron] which results in increased detection of oxidative stress], in Osteocytes (PMID 38971422)
- the compound inhibits the reaction [[[Iron-Dextran Complex results in increased abundance of Iron] which results in increased detection of oxidative stress] which results in increased abundance of 8-Hydroxy-2'-Deoxyguanosine], in Osteocytes (PMID 38971422)
- the compound inhibits the reaction [[[Iron-Dextran Complex results in increased abundance of Iron] which results in increased detection of oxidative stress] which results in increased abundance of Malondialdehyde], in Serum (PMID 38971422)
- the compound inhibits the reaction [[[Iron-Dextran Complex results in increased abundance of Iron] which results in increased detection of oxidative stress] which results in increased abundance of Malondialdehyde], in Osteocytes, Cell Line, Intracellular Space (PMID 38971422)
- the compound inhibits the reaction [[[Iron-Dextran Complex results in increased abundance of Iron] which results in increased detection of oxidative stress] which results in increased abundance of Reactive Oxygen Species], in Femur (PMID 38971422)
- the compound inhibits the reaction [[[Iron-Dextran Complex results in increased abundance of Iron] which results in increased detection of oxidative stress] which results in increased abundance of Reactive Oxygen Species], in Osteocytes, Cell Line (PMID 38971422)
- the compound inhibits the reaction [[Valproic Acid results in increased detection of oxidative stress] which results in decreased abundance of Glutathione], in Liver (PMID 39147356)
- the compound inhibits the reaction [[Valproic Acid results in increased detection of oxidative stress] which results in increased abundance of 4-hydroxy-2-nonenal], in Liver (PMID 39147356)
- the compound inhibits the reaction [[Valproic Acid results in increased detection of oxidative stress] which results in increased abundance of Malondialdehyde], in Liver (PMID 39147356)
- the compound affects endoplasmic reticulum organization, in Hippocampus, Neurons (PMID 39643152)
- the compound inhibits the reaction [Benzene affects erythrocyte homeostasis], in Bone Marrow (PMID 35661779)
- the compound inhibits the reaction [butylbenzyl phthalate results in decreased establishment of Sertoli cell barrier], in Sertoli Cells, Cells, Cultured (PMID 39921026)
- the compound results in decreased extracellular ferritin complex, in Serum (PMID 39643152)
- the compound affects the reaction [AADAC protein affects the reaction [[Acetaminophen affects glutathione metabolic process] which results in decreased abundance of Glutathione]], in Liver (PMID 39367970)
- the compound affects the reaction [AADAC protein affects the reaction [[Acetaminophen affects glutathione metabolic process] which results in increased abundance of Glutathione Disulfide]], in Liver (PMID 39367970)
- the compound affects the reaction [AADAC protein affects the reaction [[Carbon Tetrachloride affects glutathione metabolic process] which results in increased abundance of Glutathione Disulfide]], in Liver (PMID 39367970)
- the compound inhibits the reaction [[Acetaminophen affects glutathione metabolic process] which results in decreased abundance of Glutathione], in Liver (PMID 39367970)
- the compound inhibits the reaction [[Acetaminophen affects glutathione metabolic process] which results in increased abundance of Glutathione Disulfide], in Liver (PMID 39367970)
- the compound inhibits the reaction [[Benzene affects glutathione metabolic process] which results in decreased abundance of Glutathione], in Bone Marrow (PMID 35661779)
- the compound inhibits the reaction [[Carbon Tetrachloride affects glutathione metabolic process] which results in decreased abundance of Glutathione], in Liver (PMID 39367970)
- the compound inhibits the reaction [Iron-Dextran Complex results in increased glutathione metabolic process], in Liver (PMID 34044072)
- the compound inhibits the reaction [[Iron-Dextran Complex results in increased glutathione metabolic process] which results in decreased abundance of Glutathione], in Liver (PMID 34044072)
- [the compound co-treated with Benzene] results in increased glutathione peroxidase activity, in Bone Marrow Cells (PMID 35661779)
- the compound inhibits the reaction [Benzene affects hematopoietic stem cell differentiation], in Bone Marrow, Granulocytes (PMID 35661779)
- the compound inhibits the reaction [Benzene affects homeostasis of number of cells], in Bone Marrow, Granulocytes (PMID 35661779)
- the compound results in decreased intracellular ferritin complex, in Bone Marrow, Macrophages, Cells, Cultured (PMID 31238089)
- the compound affects iron ion homeostasis, in Bone Marrow, Macrophages, Cells, Cultured (PMID 31238089)
- the compound affects iron ion homeostasis, in Serum (PMID 39643152)
- the compound affects iron ion homeostasis, in Brain (PMID 39643152)
- [the compound affects iron ion homeostasis] which results in decreased abundance of Iron, in Serum (PMID 39643152)
- [the compound affects iron ion homeostasis] which results in decreased abundance of Iron, in Brain (PMID 39643152)
- the compound affects the reaction [TF protein affects iron ion homeostasis], in Bone Marrow, Macrophages, Cells, Cultured (PMID 31238089)
- the compound inhibits the reaction [[[Iron-Dextran Complex results in increased abundance of Iron] which affects iron ion homeostasis] which results in increased abundance of Iron], in Liver (PMID 38971422)
- the compound inhibits the reaction [[[Iron-Dextran Complex results in increased abundance of Iron] which affects iron ion homeostasis] which results in increased abundance of Iron], in Spleen (PMID 38971422)
- the compound inhibits the reaction [[[Iron-Dextran Complex results in increased abundance of Iron] which affects iron ion homeostasis] which results in increased abundance of Iron], in Kidney (PMID 38971422)
- the compound inhibits the reaction [[[Iron-Dextran Complex results in increased abundance of Iron] which affects iron ion homeostasis] which results in increased abundance of Iron], in Diaphyses (PMID 38971422)
- the compound inhibits the reaction [[[Iron-Dextran Complex results in increased abundance of Iron] which affects iron ion homeostasis] which results in increased abundance of Iron], in Bone Marrow (PMID 38971422)
- the compound inhibits the reaction [[[Iron-Dextran Complex results in increased abundance of Iron] which affects iron ion homeostasis] which results in increased abundance of Iron], in Serum (PMID 38971422)
- the compound inhibits the reaction [[Valproic Acid affects iron ion homeostasis] which results in increased abundance of Iron], in Liver (PMID 39147356)
- the compound inhibits the reaction [Iron-Dextran Complex results in increased iron ion transport], in Liver (PMID 27095094)
- the compound affects learning (PMID 39643152)
- the compound inhibits the reaction [[Benzene affects lipid catabolic process] which results in increased abundance of Lipid Peroxides], in Bone Marrow, Hematopoietic Stem Cells (PMID 35661779)
- the compound inhibits the reaction [[Busulfan affects lipid catabolic process] which results in increased abundance of Malondialdehyde], in Testis (PMID 32416107)
- the compound inhibits the reaction [Valproic Acid results in increased lipid droplet formation], in Liver (PMID 39147356)
- the compound affects the reaction [AADAC protein affects the reaction [[Acetaminophen results in increased lipid oxidation] which results in increased abundance of Malondialdehyde]], in Liver (PMID 39367970)
- the compound affects the reaction [AADAC protein affects the reaction [[Carbon Tetrachloride results in increased lipid oxidation] which results in increased abundance of Malondialdehyde]], in Liver (PMID 39367970)
- the compound inhibits the reaction [[Acetaminophen results in increased lipid oxidation] which results in increased abundance of Malondialdehyde], in Liver (PMID 39367970)
- the compound inhibits the reaction [[Carbon Tetrachloride results in increased lipid oxidation] which results in increased abundance of Malondialdehyde], in Liver (PMID 39367970)
- the compound inhibits the reaction [Iron-Dextran Complex results in increased lipid oxidation], in Liver (PMID 34044072)
- the compound inhibits the reaction [[Iron-Dextran Complex results in increased lipid oxidation] which results in increased abundance of Malondialdehyde], in Liver (PMID 34044072)
- the compound inhibits the reaction [Asbestos, Crocidolite results in increased membrane lipid catabolic process], in Macrophages (PMID 2540689)
- the compound inhibits the reaction [[Busulfan affects membrane lipid catabolic process] which results in increased abundance of Malondialdehyde], in Testis, Cell Line (PMID 38220133)
- the compound inhibits the reaction [Vitamin K 3 results in increased membrane lipid catabolic process], in Thigh, Muscles, Cells, Cultured (PMID 12965111)
- the compound affects memory (PMID 39643152)
- the compound inhibits the reaction [Benzene affects mitochondrion organization], in Bone Marrow Cells (PMID 35661779)
- the compound inhibits the reaction [ferric ammonium citrate results in decreased mitochondrion organization], in Hippocampus, Cell Line, Transformed (PMID 26318285)
- the compound results in decreased NADH dehydrogenase (ubiquinone) activity, in Bone Marrow, Macrophages, Cells, Cultured, Mitochondria (PMID 31238089)
- the compound inhibits the reaction [[Busulfan affects NADP biosynthetic process] which affects the abundance of NADP], in Testis (PMID 32416107)
- the compound inhibits the reaction [tert-Butylhydroperoxide results in increased necrotic cell death], in NIH 3T3 Cells (PMID 28975372)
- the compound inhibits the reaction [Oxygen deficiency results in increased negative regulation of ATP biosynthetic process], in Myocytes, Cardiac, Cell Line, Mitochondria (PMID 28942281)
- the compound inhibits the reaction [Acetaminophen results in increased negative regulation of cell population proliferation], in Liver, Hepatocytes, Cells, Cultured (PMID 34401974)
- the compound inhibits the reaction [Iron-Dextran Complex results in increased negative regulation of superoxide dismutase activity], in Liver (PMID 34044072)
- the compound results in increased neuron apoptotic process, in CA1 Region, Hippocampal (PMID 39643152)
- the compound results in increased neuron death, in CA1 Region, Hippocampal (PMID 39643152)
- the compound results in decreased neurotransmitter secretion, in Cerebral Cortex (PMID 39643152)
- [the compound results in decreased neurotransmitter secretion] which results in decreased abundance of Dopamine, in Cerebral Cortex (PMID 39643152)
- [the compound results in decreased neurotransmitter secretion] which results in decreased abundance of Norepinephrine, in Cerebral Cortex (PMID 39643152)
- [the compound results in decreased neurotransmitter secretion] which results in decreased abundance of Serotonin, in Cerebral Cortex (PMID 39643152)
- the compound inhibits the reaction [[Iron-Dextran Complex results in increased abundance of Iron] which results in increased osteoclast proliferation], in Femur, Cancellous Bone (PMID 38971422)
- the compound inhibits the reaction [Iron-Dextran Complex results in increased positive regulation of cytolysis], in Liver (PMID 34044072)
- the compound inhibits the reaction [ferric ammonium citrate results in increased positive regulation of cytosolic calcium ion concentration], in Hippocampus, Neurons, Cell Line (PMID 27481217)
- the compound inhibits the reaction [Hydrogen Peroxide results in increased positive regulation of reactive oxygen species biosynthetic process], in Intestinal Mucosa, Cell Line (PMID 26187750)
- the compound inhibits the reaction [Iron-Dextran Complex results in increased positive regulation of reactive oxygen species biosynthetic process], in Liver (PMID 34044072)
- the compound inhibits the reaction [[Busulfan affects reactive oxygen species metabolic process] which results in increased abundance of Reactive Oxygen Species], in Testis (PMID 32416107)
- the compound inhibits the reaction [[Busulfan affects reactive oxygen species metabolic process] which results in increased abundance of Reactive Oxygen Species], in Testis, Cell Line (PMID 38220133)
- the compound affects response to paracetamol, in Serum (PMID 34401974)
- [the compound affects response to paracetamol] which results in decreased abundance of Iron, in Serum (PMID 34401974)
- the compound inhibits the reaction [Busulfan affects spermatogenesis], in Testis (PMID 32416107)
- the compound inhibits the reaction [Busulfan results in decreased sperm motility], in Testis (PMID 32416107)
- the compound results in decreased succinate dehydrogenase (ubiquinone) activity, in Bone Marrow, Macrophages, Cells, Cultured, Mitochondria (PMID 31238089)
- the compound results in increased superoxide anion generation, in Bone Marrow, Macrophages, Cells, Cultured, Mitochondria (PMID 31238089)
- the compound inhibits the reaction [[Valproic Acid affects triglyceride metabolic process] which results in increased abundance of Triglycerides], in Liver (PMID 39147356)
- the compound results in decreased ubiquinol-cytochrome-c reductase activity, in Bone Marrow, Macrophages, Cells, Cultured, Mitochondria (PMID 31238089)

Compound: Deferoxamine (MeSH D003676)
